Category: Regulatory T cells
Organism: Homo sapiens
Source: CellTypist, cell subtype

Members (11):
- CTLA4, FOXP3, IKZF2, IL2RA, IL32, MS4A6A, PTPRCAP, RGS1, RTKN2, TIGIT, TIMD4